Ivabradine
Mus musculus, Comparative Toxicogenomics Database, MeSH D000077550

Interactions in context:
- APOE affects the susceptibility to Ivabradine (PMID 21821843)
